Pathway figure: Indoleamine 2, 3-Dioxygenase 1 in Regulating Tumor Microenvironment
Paper: The Role of Indoleamine 2, 3-Dioxygenase 1 in Regulating Tumor Microenvironment. Xinting Huang, et al. Cancers (Basel). 2022 Jun;14(11):2756. PMC9179436, F1
Text mining of the figure suggests these Homo sapiens genes: JAK1, JAK2, TYK2, STAT2
Text mining of the figure suggests these Mus musculus genes: Jak1, Jak2, Tyk2, Stat2

Caption: Regulation of activating IDO1 transcription. IFN-γ promotes STAT1 phosphorylation by JAK, then STAT1 dimerization binding to GAS-2 and GAS-3 sites upstream of the IDO1 coding region to activate IDO1 transcription and induce IRF-1 synthesis. IRF-1 binds to ISRE-1 and ISRE-2 sites in concert with STAT1 to promote IDO expression. IFN-β upregulates IDO1 expression via activating JAK1/TyK2 and STAT1/STAT2. Another regulatory pathway, activation of IKKα by NF-κB-inducing kinase (NIK) results in the formation of p52-REL-B dimers, which promotes NF-κB translocation and attaches to the IDO1 coding region. TNF-α synergistically enhancing the IDO1 induction effect of IFN-γ.
